glycero-2-phosphocholine + H2O = phosphocholine + glycerol + H(+)
Rhea reaction RHEA:61684

Left side:
- glycero-2-phosphocholine [β-glycerylphosphocholine]: CHEBI:144950; formula C8H20NO6P, charge 0; SMILES C[N+](C)(C)CCOP(=O)([O-])OC(CO)CO
- H2O [water]: CHEBI:15377; formula H2O, charge 0; SMILES O
Right side:
- phosphocholine [choline phosphate(1−)]: CHEBI:295975; formula C5H13NO4P, charge -1; SMILES C[N+](C)(C)CCOP(=O)([O-])[O-]
- glycerol: CHEBI:17754; formula C3H8O3, charge 0; SMILES OCC(O)CO
- H(+) [hydron]: CHEBI:15378; formula H, charge 1; SMILES [H+]
Reaction SMILES (left to right): C[N+](C)(C)CCOP(=O)([O-])OC(CO)CO.[H]O[H]>>C[N+](C)(C)CCOP(=O)([O-])[O-].OCC(O)CO.[H+]
Status: approved, chemically balanced.

Enzymes curated in Swiss-Prot (8 proteins, 8 organisms):
- Mus musculus (Mouse): Enpp6, Glycerophosphocholine cholinephosphodiesterase ENPP6 (Q8BGN3; physiological direction left-to-right; experimental; PMID:26888014)
- Bos taurus (Bovine): ENPP6, Glycerophosphocholine choline phosphodiesterase ENPP6 (F1N5C8; physiological direction left-to-right; by similarity)
- Danio rerio (Zebrafish) (Brachydanio rerio): enpp6, Glycerophosphocholine cholinephosphodiesterase ENPP6 (Q5BKW7; physiological direction left-to-right; by similarity)
- Homo sapiens (Human): ENPP6, Glycerophosphocholine cholinephosphodiesterase ENPP6 (Q6UWR7; physiological direction left-to-right; by similarity)
- Pongo abelii (Sumatran orangutan) (Pongo pygmaeus abelii): ENPP6, Glycerophosphocholine cholinephosphodiesterase ENPP6 (Q5RB45; physiological direction left-to-right; by similarity)
- Rattus norvegicus (Rat): Enpp6, Glycerophosphocholine cholinephosphodiesterase ENPP6 (B0BND0; physiological direction left-to-right; by similarity)
- Sus scrofa (Pig): ENPP6, Glycerophosphocholine cholinephosphodiesterase ENPP6 (Q58D68; physiological direction left-to-right; by similarity)
- Xenopus laevis (African clawed frog): enpp6, Glycerophosphocholine cholinephosphodiesterase ENPP6 (Q6DDP3; physiological direction left-to-right; by similarity)

Literature: PMID:26888014
